Ortholog: methyltetrahydroprotoberberine 14-monooxygenase
KEGG ortholog K21692
Symbol: CYP82N4
EC: 1.14.14.97

Reactions catalysed:
* (S)-cis-N-Methylcanadine + [Reduced NADPH---hemoprotein reductase] + Oxygen <=> Allocryptopine + [Oxidized NADPH---hemoprotein reductase] + H2O (R03842)
* (S)-cis-N-Methylstylopine + [Reduced NADPH---hemoprotein reductase] + Oxygen <=> Protopine + [Oxidized NADPH---hemoprotein reductase] + H2O (R04700)

Pathways:
* Isoquinoline alkaloid biosynthesis (map00950)
* Metabolic pathways (map01100)
* Biosynthesis of secondary metabolites (map01110)

Modules:
* Sanguinarine biosynthesis, (S)-reticuline => sanguinarine (M00945)

Functional classification:
* KEGG Orthology (KO) > Brite Hierarchies > Protein families: metabolism > Cytochrome P450
* Enzymes > 1. Oxidoreductases > 1.14  Acting on paired donors, with incorporation or reduction of molecular oxygen > 1.14.14  With reduced flavin or flavoprotein as one donor, and incorporation of one atom of oxygen into the other donor > 1.14.14.97  methyltetrahydroprotoberberine 14-monooxygenase
* Cytochrome P450 > Cytochrome P450, plant type > CYP82 family

Cross-references:
* GO: 0047084

References:
* Beaudoin GA and Facchini PJ. Isolation and characterization of a cDNA encoding (S)-cis-N-methylstylopine 14-hydroxylase from opium poppy, a key enzyme in sanguinarine biosynthesis. Biochem Biophys Res Commun 431:597-603 (2013) doi:10.1016/j.bbrc.2012.12.129
